Curated chemical-gene interactions, Comparative Toxicogenomics Database
Organism: Homo sapiens

The compound results in decreased activity of protein:
- CYP1A2, CYP2C19, CYP2C9, CYP3A4 (PMID 29753067)

Compound: 5,4'-dihydroxy-3,6,7,8,3'-pentamethoxyflavone (MeSH C094781)
